Purine Metabolism in Klebsiella pneumoniae subsp. pneumoniae MGH 78578
Subsystem of iYL1228, a genome-scale metabolic model of Klebsiella pneumoniae subsp. pneumoniae MGH 78578. It holds 6 reactions and 9 genes.

1. Adenine deaminase, EC 3.5.4.2
   Adenine + H2O + H+ → Hypoxanthine + Ammonium  (cytosol)
   Genes: ade
   Rhea 23690, 23689; KEGG R01244; MetaNetX MNXR95443

2. Xanthine dehydrogenase, EC 1.17.1.4
   H2O + NAD+ + Xanthine → H+ + NADH + Urate C5H4N4O3  (cytosol)
   Genes: KPN_01661
   Rhea 16669, 16670; KEGG R02103; MetaNetX MNXR105225

3. Uricase, EC 1.7.3.3
   2 H2O + O2 + Urate C5H4N4O3 → Allantoin + CO2 + Hydrogen peroxide  (cytosol)
   Genes: KPN_01663 and KPN_01666 and KPN_01665 and KPN_01788
   Rhea 30654, 30652; MetaNetX MNXR105159

4. Allantoinase, EC 3.5.2.5
   Allantoin + H2O → Allantoate + H+  (cytosol)
   Genes: KPN_01787
   Rhea 30822, 30821; MetaNetX MNXR95769

5. Allantoate amidohydrolase, EC 3.5.3.9
   Allantoate + 2 H2O + 2 H+ → CO2 + 2 Ammonium + (-)-Ureidoglycolate  (cytosol)
   Genes: KPN_01761
   Rhea 32279, 32281; MetaNetX MNXR95768

6. Ureidoglycolate hydrolase, EC 3.5.3.19, 3.5.1.116
   H2O + 2 H+ + (-)-Ureidoglycolate → CO2 + Glyoxylate + 2 Ammonium  (cytosol)
   Genes: KPN_01762
   Rhea 19811, 19810; KEGG R00469; MetaNetX MNXR105091

Genes: ade, KPN_01761, KPN_01787, KPN_01762, KPN_01663, KPN_01666, KPN_01665, KPN_01788, KPN_01661